The serglycin–CD44 signaling pathway in NPC
Extracellular serglycin upregulates the CD44 receptor in an autocrine manner to maintain self-renewal in nasopharyngeal carcinoma cells by reciprocally activating the MAPK/β-catenin axis. Qiaoqiao Chu, et al. Cell Death Dis. 2016 Nov;7(11):e2456. PMC5260886, Figure 8

Model of the serglycin–CD44 signaling pathway in NPC. Serglycin binds to CD44 and activates MAPK signaling to subsequently promote β-catenin translocation from the membrane compartment to the nucleus. Note the positive feedback loop in which CD44 is the upstream activator and the downstream transcriptional target of the MAPK/β-catenin pathway

Possible Homo sapiens genes, matched automatically to the figure's text: CD44, CTNNB1, MYC, CCND1
